Terazosin
Rattus norvegicus, Comparative Toxicogenomics Database, MeSH C041226

Terazosin binds to protein:
- Adra1a (PMID 7536677)
- Adra1d (PMID 9294627)
